Organism: Pelobacter propionicus (strain DSM 2379 / NBRC 103807 / OttBd1)

Sub-pathway: dimethylallyl diphosphate from (2E)-4-hydroxy-3-methylbutenyl diphosphate
Step 1 of 1: 4-hydroxy-3-methylbut-2-enyl diphosphate reductase, gene ispH (Ppro_1349), UniProt A1ANP9, EC 1.17.7.4
  isopentenyl diphosphate + 2 oxidized [2Fe-2S]-[ferredoxin] + H2O = (2E)-4-hydroxy-3-methylbut-2-enyl diphosphate + 2 reduced [2Fe-2S]-[ferredoxin] + 2 H(+) [RHEA:24488]
  dimethylallyl diphosphate + 2 oxidized [2Fe-2S]-[ferredoxin] + H2O = (2E)-4-hydroxy-3-methylbut-2-enyl diphosphate + 2 reduced [2Fe-2S]-[ferredoxin] + 2 H(+) [RHEA:24825]
  Cofactors: [4Fe-4S] cluster
  Evidence for the pathway: by sequence model

Pathway: dimethylallyl diphosphate biosynthesis (isoprenoid biosynthesis) in Pelobacter propionicus (strain DSM 2379 / NBRC 103807 / OttBd1).
